COX17: pathway-derived functional interactions
Reactome functional interaction network. Organism: Homo sapiens.

- COX17 is acted on by [catalysis, shared input] COA3.
- COX17 is acted on by [catalysis] COA5, COQ10A, COQ10B, COX11, COX15, COX16, COX19, SCO1, SCO2.
- COX17 is functionally linked, without direction, to [shared input] CMC1, COA1, COX14, COX20, COX4I1, COX4I2, COX5A, COX6C, MT-CO1, MT-CO2, SMIM20, SURF1, TIMM21, TMEM177.